Organism: Homo sapiens
Source: PhosphoSitePlus regulatory sites

Modified sites with a known effect (1):
- S197 phosphorylation: KLDITPKsAQKLKPV | domain Pou | function: molecular association, regulation | process: cell differentiation, induced; cytoskeletal reorganization | other binding: DNA (disrupted) | note: role in skeletal muscle differentiation and skeletal myogenesis | PMID 31665313

Protein: POU6F1 (POU class 6 homeobox 1)
Protein type: DNA-binding; Transcription factor
UniProt: Q14863
